Organism: Homo sapiens

Regulation collected from pathway and interaction resources:
ETS1 (Protein C-ets-1) induces transcription of [this gene product] [ExTRI, NTNU.Curated; PMID 23316056]
Binding partners, no direction known: ABI2 [HPRD, HuRI, IntAct, SPIKE; PMID 16189514, 25416956, 29892012]; CORO1A [HINT, HuRI; PMID 33961781]; DEUP1 [HINT, IntAct; PMID 33961781, 25416956]; EXOC7 [HINT, HPRD, IntAct, SPIKE; PMID 33961781, 16189514, 25416956]; FBF1 [HPRD, SPIKE; PMID 16189514]; HAUS1 [HINT, IntAct; PMID 33961781, 25416956]; IFT57 [HINT, HPRD, HuRI; PMID 33961781, 12821668]; KXD1 [HINT, HPRD, InnateDB, IntAct; PMID 33961781, 16189514, 25416956]; MED4 [HINT, IntAct; PMID 25281560, 33961781, 25416956]; TRAF3IP1 [Lit-BM-17, SPIKE; PMID 17043677, 27173435, 17145710]; TREX1 [HPRD, SPIKE; PMID 16189514]

Intercellular roles and location: intracellular

Target: IFT20
Identifier: Q8IY31
Protein name: Intraflagellar transport protein 20 homolog